(2S)-2-amino-4-[(2R)-2-amino-3-hydroxypropoxy]butanoate (cpd34371) in ModelSEED biochemistry

formula C7H17N2O4, charge 1, mass 193.222; SMILES [NH3+][C@H](CO)COCC[C@H]([NH3+])C(=O)[O-]; InChIKey AMWXKTONOZFJHL-RITPCOANSA-O

Synonyms: dihydrorhizobitoxine

MetaCyc CPD-20104

Formed in:
- O-Acetyl-L-homoserine + 2-amino-1,3-propanediol <=> Acetate + H+ + (2S)-2-amino-4-[(2R)-2-amino-3-hydroxypropoxy]butanoate (rxn43976, EC 2.5.1.M12)
Consumed in:
- O2 + 2 H+ + 2 Reduced-ferredoxins + (2S)-2-amino-4-[(2R)-2-amino-3-hydroxypropoxy]butanoate <=> 2 H2O + 2 Oxidized-ferredoxins + (2S,3E)-2-amino-4-[(2R)-2-amino-3-hydroxypropoxy]but-3-enoate (rxn42918, EC 1.14.19.61)